A KEGG reference pathway (all organisms)

Interactions and regulation
SHH inhibits PTCH1.
TP53 has lost its interaction with CDKN1A, GADD45, BAX, BAK, DDB2 and POLK.
SMO activates SUFU.
SUFU has lost its interaction with GLI1/GLI2/GLI3.
GLI1/GLI2/GLI3 induces expression of BMP2/BMP4, HHIP, GLI1, PTCH1/PTCH2 and WNT2 group (WNT2, WNT3, WNT4, WNT5, WNT6, WNT7, WNT8, WNT9, WNT10, WNT11, WNT16, WNT1).
WNT2 group activates FZD2 group (FZD2, FZD3, FZD4, FZD5_8, FZD6, FZD1_7, FZD9_10).
FZD2 group activates DVL.
DVL inhibits GSK3B.
GSK3B inhibits CTNNB1.
CTNNB1 activates TCF7 group (TCF7, TCF7L1, TCF7L2, LEF1).
KIF7 binds SUFU.

Orthologs on the map
wingless-type MMTV integration site family, member 2 (WNT2, K00182): human WNT2, WNT2B
wingless-type MMTV integration site family, member 3 (WNT3, K00312): human WNT3, WNT3A
wingless-type MMTV integration site family, member 4 (WNT4, K00408): human WNT4
wingless-type MMTV integration site family, member 5 (WNT5, K00444): human WNT5A, WNT5B
wingless-type MMTV integration site family, member 6 (WNT6, K00445): human WNT6
wingless-type MMTV integration site family, member 7 (WNT7, K00572): human WNT7A, WNT7B
wingless-type MMTV integration site family, member 8 (WNT8, K00714): human WNT8A, WNT8B
wingless-type MMTV integration site family, member 9 (WNT9, K01064): human WNT9A, WNT9B
wingless-type MMTV integration site family, member 10 (WNT10, K01357): human WNT10B, WNT10A
wingless-type MMTV integration site family, member 11 (WNT11, K01384): human WNT11
wingless-type MMTV integration site family, member 16 (WNT16, K01558): human WNT16
adenomatosis polyposis coli protein (APC, K02085): human APC2, APC
catenin beta 1 (CTNNB1, K02105): human CTNNB1
axin 1 (AXIN1, K02157): human AXIN1
apoptosis regulator BAX (BAX, K02159): human BAX
frizzled 2 (FZD2, K02235): human FZD2
frizzled 3 (FZD3, K02329): human FZD3
segment polarity protein dishevelled (DVL, K02353): human DVL1, DVL2, DVL3
frizzled 4 (FZD4, fz4, K02354): human FZD4
frizzled 5/8 (FZD5_8, fz2, K02375): human FZD5, FZD8
frizzled 6 (FZD6, K02376): human FZD6
frizzled 1/7 (FZD1_7, fz, K02432): human FZD1, FZD7
transcription factor 7 (TCF7, TCF-1, K02620): human TCF7
frizzled 9/10 (FZD9_10, CD349_50, K02842): human FZD10, FZD9
glycogen synthase kinase 3 beta (GSK3B, K03083) [EC 2.7.11.26]: human GSK3B
wingless-type MMTV integration site family, member 1 (WNT1, K03209): human WNT1
DNA polymerase kappa (POLK, K03511) [EC 2.7.7.7]: human POLK
axin 2 (AXIN2, K04385): human AXIN2
growth arrest and DNA-damage-inducible protein (GADD45, K04402): human GADD45G, GADD45A, GADD45B
tumor protein p53 (TP53, P53, K04451): human TP53
transcription factor 7-like 1 (TCF7L1, K04490): human TCF7L1
transcription factor 7-like 2 (TCF7L2, K04491): human TCF7L2
lymphoid enhancer-binding factor 1 (LEF1, K04492): human LEF1
bone morphogenetic protein 4 (BMP4, K04662): human BMP2, BMP4
patched 1 (PTCH1, K06225): human PTCH1
smoothened (SMO, K06226): human SMO
suppressor of fused (SUFU, K06229): human SUFU
zinc finger protein GLI3 (GLI3, K06230): human GLI3
hedgehog interacting protein (HHIP, K06231): human HHIP
cyclin-dependent kinase inhibitor 1A (CDKN1A, P21, K06625): human CDKN1A
DNA damage-binding protein 2 (DDB2, K10140): human DDB2
patched 2 (PTCH2, K11101): human PTCH2
sonic hedgehog (SHH, K11988): human SHH
Bcl-2 homologous antagonist/killer (BAK, BAK1, K14021): human BAK1
zinc finger protein GLI1 (GLI1, K16797): human GLI1
zinc finger protein GLI2 (GLI2, K16798): human GLI2
kinesin family member 7 (KIF7, K18806): human KIF7
bone morphogenetic protein 2 (BMP2, K21283): human BMP2

Compounds
Cholesterol (C00187)

Name of this pathway: Basal cell carcinoma
KEGG reference pathway map05217
Class: Human Diseases > Cancer: specific types

Cancer of the skin is the most common cancer in Caucasians and basal cell carcinomas (BCC) account for 90% of all skin cancers. The vast majority of BCC cases are sporadic, though there is a rare familial syndrome basal cell nevus syndrome (BCNS, or Gorlin syndrome) that predisposes to development of BCC. In addition, there is strong epidemiological and genetic evidence that demonstrates UV exposure as a risk factor of prime importance. The development of basal cell carcinoma is associated with constitutive activation of sonic hedgehog signaling. The mutations in SMOH, PTCH1, and SHH in BCCs result in continuous activation of target genes. At a cellular level, sonic hedgehog signaling promotes cell proliferation. Mutations in TP53 are also found with high frequency (>50%) in sporadic BCC.

Network elements (human)
Mutation-inactivated PTCH1 to Hedgehog signaling pathway (N00010)
Mutation-activated SMO to Hedgehog signaling pathway (N00017)
Mutation-inactivated TP53 to transcription (N00115)

Diseases
Basal cell carcinoma (H00039)

Related pathways
Cell cycle (map04110)
p53 signaling pathway (map04115)
Wnt signaling pathway (map04310)
Hedgehog signaling pathway (map04340)
TGF-beta signaling pathway (map04350)

References
Tilli CM et al. Molecular aetiology and pathogenesis of basal cell carcinoma. Br J Dermatol 152:1108-24 (2005) doi:10.1111/j.1365-2133.2005.06587.x
Saldanha G et al. Basal cell carcinoma: a dermatopathological and molecular biological update. Br J Dermatol 148:195-202 (2003) doi:10.1046/j.1365-2133.2003.05151.x
Daya-Grosjean L and Couve-Privat S. Sonic hedgehog signaling in basal cell carcinomas. Cancer Lett 225:181-92 (2005) doi:10.1016/j.canlet.2004.10.003
Tsai KY and Tsao H. The genetics of skin cancer. Am J Med Genet C Semin Med Genet 131C:82-92 (2004) doi:10.1002/ajmg.c.30037
Athar M et al. Hedgehog signalling in skin development and cancer. Exp Dermatol 15:667-77 (2006) doi:10.1111/j.1600-0625.2006.00473.x
Rubin AI et al. Basal-cell carcinoma. N Engl J Med 353:2262-9 (2005) doi:10.1056/NEJMra044151
Saldanha G. The Hedgehog signalling pathway and cancer.
Saldanha G et al. Nuclear beta-catenin in basal cell carcinoma correlates with increased proliferation. Br J Dermatol 151:157-64 (2004) doi:10.1111/j.1365-2133.2004.06048.x
Pasca di Magliano M and Hebrok M. Hedgehog signalling in cancer formation and maintenance. Nat Rev Cancer 3:903-11 (2003) doi:10.1038/nrc1229
Reifenberger J et al. Somatic mutations in the PTCH, SMOH, SUFUH and TP53 genes in sporadic basal cell carcinomas. Br J Dermatol 152:43-51 (2005) doi:10.1111/j.1365-2133.2005.06353.x
Cohen MM Jr. The hedgehog signaling network. Am J Med Genet A 123:5-28 (2003) doi:10.1002/ajmg.a.20495
Yamazaki F et al. Immunohistochemical detection for nuclear beta-catenin in sporadic basal cell carcinoma. Br J Dermatol 145:771-7 (2001) doi:10.1046/j.1365-2133.2001.04468.x
Erb P et al. Role of apoptosis in basal cell and squamous cell carcinoma formation. Immunol Lett 100:68-72 (2005) doi:10.1016/j.imlet.2005.06.008
Toftgard R. Hedgehog signalling in cancer. Cell Mol Life Sci 57:1720-31 (2000) doi:10.1007/PL00000654
Wu F et al. Hedgehog Signaling: From Basic Biology to Cancer Therapy. Cell Chem Biol 24:252-280 (2017) doi:10.1016/j.chembiol.2017.02.010
Otsuka A et al. Hedgehog signaling in basal cell carcinoma. J Dermatol Sci 78:95-100 (2015) doi:10.1016/j.jdermsci.2015.02.007
PubMed ids linked to this entry: 11130178, 11276000, 11736900, 12588368, 14556242, 14737121, 15270885, 15468170, 15656799, 15948971, 15978322, 16054233, 16306523, 16881963, 25766766, 28286127
